MNXR169676: reaction in the MetaNetX namespace

Reaction: hexadecanoyl-CoA (MNXM1106160) + serotonin (MNXM357) = N-hexadecanoyl-serotonin (MNXM163476) + H(+) (MNXM1) + CoA (MNXM727276)
Mass and charge balanced.
Compounds:
- hexadecanoyl-CoA (MNXM1106160; chebi:57379), C37H62N7O17P3S, charge -4, SMILES CCCCCCCCCCCCCCCC(=O)SCCNC(=O)CCNC(=O)[C@H](O)C(C)(C)COP(=O)([O-])OP(=O)([O-])OC[C@H]1O[C@@H](N2C=NC3=C2N=CN=C3N)[C@H](O)[C@@H]1OP(=O)([O-])[O-]
- serotonin (MNXM357; chebi:350546), C10H13N2O, charge 1, SMILES [NH3+]CCC1=CNC2=C1C=C(O)C=C2
- N-hexadecanoyl-serotonin (MNXM163476; chebi:134059), C26H42N2O2, charge 0, SMILES CCCCCCCCCCCCCCCC(=O)NCCC1=CNC2=C1C=C(O)C=C2
- H(+) (MNXM1; mnx:PROTON), H, charge 1, SMILES [H+]
- CoA (MNXM727276; chebi:57287), C21H32N7O16P3S, charge -4, SMILES CC(C)(COP(=O)([O-])OP(=O)([O-])OC[C@H]1O[C@@H](N2C=NC3=C2N=CN=C3N)[C@H](O)[C@@H]1OP(=O)([O-])[O-])[C@@H](O)C(=O)NCCC(=O)NCCS

The same reaction in each source database:
- Rhea 51384: serotonin + hexadecanoyl-CoA = N-hexadecanoyl-serotonin + CoA + H(+)
